Ligand: Phenytoin
Organism: Homo sapiens

Receptors in cell-cell communication lists:
1. ABCB1 (ATP-dependent translocase ABCB1): listed by MetaLinksDB; metabolite inhibition; score 826
2. KCNH2 (Voltage-gated inwardly rectifying potassium channel KCNH2): listed by MetaLinksDB; metabolite inhibition; score 721
3. NR1I2 (Nuclear receptor subfamily 1 group I member 2): listed by MetaLinksDB; metabolite activation; score 784
4. NR1I3 (Nuclear receptor subfamily 1 group I member 3): listed by MetaLinksDB; metabolite activation; score 777
5. SCN10A (Sodium channel protein type 10 subunit alpha): listed by MetaLinksDB; metabolite inhibition; score 816
6. SCN11A (Sodium channel protein type 11 subunit alpha): listed by MetaLinksDB; metabolite inhibition; score 816
7. SCN1A (Sodium channel protein type 1 subunit alpha): listed by MetaLinksDB; metabolite inhibition; score 874
8. SCN2A (Sodium channel protein type 2 subunit alpha): listed by MetaLinksDB; metabolite inhibition; score 809
9. SCN3A (Sodium channel protein type 3 subunit alpha): listed by MetaLinksDB; metabolite inhibition; score 828
10. SCN4A (Sodium channel protein type 4 subunit alpha): listed by MetaLinksDB; metabolite inhibition; score 856
11. SCN5A (Sodium channel protein type 5 subunit alpha): listed by MetaLinksDB; metabolite inhibition; score 833
12. SCN8A (Sodium channel protein type 8 subunit alpha): listed by MetaLinksDB; metabolite inhibition; score 851